Mycinamicin VIII (cpd11325) in ModelSEED biochemistry

formula C29H48NO6, charge 1, mass 506.0; SMILES CC[C@H]1OC(=O)/C=C/[C@H](C)[C@@H](O[C@@H]2O[C@H](C)C[C@H]([NH+](C)C)[C@H]2O)[C@@H](C)C[C@@H](C)C(=O)/C=C/C=C/[C@@H]1C; InChIKey XUBWLMQSFCTODE-UCOIGXIWSA-O

KEGG C15684; MetaCyc CPD-15933

Formed in:
- dTDP-alpha-D-desosamine + Protomycinolide IV <=> H+ + dTDP + Mycinamicin VIII (rxn43802)
Consumed in:
- NADPH + O2 + H+ + Mycinamicin VIII => H2O + NADP + Mycinamicin VII (rxn42120)